Relations of Homo sapiens KIAA0319 in Recon X, through Pathway Commons
Pathway Commons derived these pairs by rule from the database's reactions. Any PMIDs belong to those reactions, and may not test the pair.

KIAA0319 catalyses a step that follows the step catalysed by ACOT8 [PMID 179827, 4276999, 9305892, 11945275]; ACSS1 [PMID 4276999, 7061426, 7150652, 8717435, 11945275, 16906315]; ACSS2 [PMID 4276999, 7061426, 7150652, 8717435, 11945275, 16906315]; ACSS3 [PMID 4276999, 7061426, 7150652, 8717435, 11945275, 16906315]; CMPK1 [PMID 4276999, 10462544, 11912132, 11945275]; FBP2 [PMID 4276999, 9678974, 11945275]; GNPDA1 [PMID 4276999, 9714720, 11945275]; GNPDA2 [PMID 4276999, 9714720, 11945275]; GPI [PMID 2241164, 4276999, 8530082, 11945275, 19064002]; HK1 [PMID 4276999, 11945275]; HK2 [PMID 4276999, 11945275]; HK3 [PMID 4276999, 11945275]; HKDC1 [PMID 4276999, 11945275]; MPI [PMID 4276999, 11945275]; NME1 [PMID 4276999, 11945275]; NME2 [PMID 4276999, 11945275]; NME3 [PMID 4276999, 11945275]; NME6 [PMID 4276999, 11945275]; PFKFB1 [PMID 4276999, 11945275]; PFKFB2 [PMID 4276999, 11945275]; PFKFB3 [PMID 4276999, 11945275]; PFKFB4 [PMID 4276999, 11945275]; SI [PMID 4276999, 11945275]; TALDO1 [PMID 4276999, 11945275]; TKT [PMID 4276999, 11945275].
KIAA0319 catalyses a step that follows the step catalysed by TKTL2 [PMID 4276999, 11945275]; UGP2 [PMID 4276999, 9119383, 11945275].
KIAA0319 catalyses a step that precedes the step catalysed by ALDOB [PMID 4276999, 6765112, 11945275, 12626877]; ALDOC [PMID 4276999, 6765112, 11945275, 12626877]; CMPK1 [PMID 4276999, 10462544, 11912132, 11945275]; FBP2 [PMID 4276999, 9678974, 11945275]; NME1 [PMID 4276999, 11945275]; NME2 [PMID 4276999, 11945275]; NME3 [PMID 4276999, 11945275]; NME6 [PMID 4276999, 11945275]; RRM1 [PMID 4276999, 11945275, 14729598]; RRM2 [PMID 4276999, 11945275, 14729598]; SI [PMID 4276999, 11945275].
KIAA0319 controls consumption of D-fructose 6-phosphate(2-) [PMID 4276999, 11945275]; UTP(4-) [PMID 4276999, 11945275].
KIAA0319 controls production of UDP(3-) [PMID 4276999, 11945275]; keto-D-fructose 1,6-bisphosphate [PMID 4276999, 11945275].